Curated chemical-gene interactions, Comparative Toxicogenomics Database (part 5 of 10)
Organism: Rattus norvegicus

- the compound inhibits the reaction [Carbon Tetrachloride results in increased expression of HYOU1 mRNA] (PMID 31150632)
- the compound inhibits the reaction [Carbon Tetrachloride results in increased expression of IARS1 mRNA] (PMID 31150632)
- the compound inhibits the reaction [Carbon Tetrachloride results in increased expression of ICAM1 mRNA] (PMID 31150632)
- the compound inhibits the reaction [Carbon Tetrachloride results in decreased expression of ICOSLG mRNA] (PMID 31150632)
- the compound inhibits the reaction [Carbon Tetrachloride results in decreased expression of IDH1 mRNA] (PMID 31150632)
- the compound inhibits the reaction [Carbon Tetrachloride results in decreased expression of IDH2 mRNA] (PMID 31150632)
- the compound inhibits the reaction [Carbon Tetrachloride results in decreased expression of IDO2 mRNA] (PMID 31150632)
- the compound inhibits the reaction [Carbon Tetrachloride results in decreased expression of IDUA mRNA] (PMID 31150632)
- the compound inhibits the reaction [Carbon Tetrachloride results in decreased expression of IFI27 mRNA] (PMID 31150632)
- the compound inhibits the reaction [Carbon Tetrachloride results in decreased expression of IFI35 mRNA] (PMID 31150632)
- the compound inhibits the reaction [Carbon Tetrachloride results in decreased expression of IFI44L mRNA] (PMID 31150632)
- the compound inhibits the reaction [Carbon Tetrachloride results in increased expression of IFNLR1 mRNA] (PMID 31150632)
- the compound inhibits the reaction [Carbon Tetrachloride results in increased expression of IFRD1 mRNA] (PMID 31150632)
- the compound inhibits the reaction [Carbon Tetrachloride results in decreased expression of IFT140 mRNA] (PMID 31150632)
- the compound inhibits the reaction [Carbon Tetrachloride results in decreased expression of IFT27 mRNA] (PMID 31150632)
- the compound inhibits the reaction [Carbon Tetrachloride results in decreased expression of IFT46 mRNA] (PMID 31150632)
- the compound inhibits the reaction [Carbon Tetrachloride results in decreased expression of IFTAP mRNA] (PMID 31150632)
- the compound inhibits the reaction [Carbon Tetrachloride results in decreased expression of IGF1 mRNA] (PMID 31150632)
- the compound inhibits the reaction [Carbon Tetrachloride results in decreased expression of IGF2BP3 mRNA] (PMID 31150632)
- the compound inhibits the reaction [Carbon Tetrachloride results in decreased expression of IGFALS mRNA] (PMID 31150632)
- the compound inhibits the reaction [Carbon Tetrachloride results in increased expression of IGFBP1 mRNA] (PMID 31150632)
- the compound inhibits the reaction [Carbon Tetrachloride results in decreased expression of IGFBP4 mRNA] (PMID 31150632)
- the compound inhibits the reaction [Carbon Tetrachloride results in decreased expression of IGHA mRNA] (PMID 31150632)
- the compound inhibits the reaction [Carbon Tetrachloride results in decreased expression of IGSF5 mRNA] (PMID 31150632)
- the compound inhibits the reaction [Carbon Tetrachloride results in decreased expression of IGTP mRNA] (PMID 31150632)
- the compound inhibits the reaction [Carbon Tetrachloride results in decreased expression of IHH mRNA] (PMID 31150632)
- the compound inhibits the reaction [Carbon Tetrachloride results in increased expression of IL17RB mRNA] (PMID 31150632)
- the compound inhibits the reaction [Carbon Tetrachloride results in increased expression of IL18RAP mRNA] (PMID 31150632)
- the compound inhibits the reaction [Carbon Tetrachloride results in increased expression of IL1R2 mRNA] (PMID 31150632)
- the compound inhibits the reaction [Carbon Tetrachloride results in increased expression of IL1RL1 mRNA] (PMID 31150632)
- the compound inhibits the reaction [Carbon Tetrachloride results in increased expression of IL23A mRNA] (PMID 31150632)
- the compound inhibits the reaction [Carbon Tetrachloride results in decreased expression of IL33 mRNA] (PMID 31150632)
- the compound inhibits the reaction [Carbon Tetrachloride results in increased expression of IL7 mRNA] (PMID 31150632)
- the compound inhibits the reaction [Carbon Tetrachloride results in decreased expression of IMMP2L mRNA] (PMID 31150632)
- the compound inhibits the reaction [Carbon Tetrachloride results in decreased expression of IMPA2 mRNA] (PMID 31150632)
- the compound inhibits the reaction [Carbon Tetrachloride results in increased expression of IMPACT mRNA] (PMID 31150632)
- the compound inhibits the reaction [Carbon Tetrachloride results in increased expression of IMPDH1 mRNA] (PMID 31150632)
- the compound inhibits the reaction [Carbon Tetrachloride results in increased expression of ING3 mRNA] (PMID 31150632)
- the compound inhibits the reaction [Carbon Tetrachloride results in increased expression of INHBB mRNA] (PMID 31150632)
- the compound inhibits the reaction [Carbon Tetrachloride results in decreased expression of INHBC mRNA] (PMID 31150632)
- the compound inhibits the reaction [Carbon Tetrachloride results in increased expression of IPO4 mRNA] (PMID 31150632)
- the compound inhibits the reaction [Carbon Tetrachloride results in increased expression of IPPK mRNA] (PMID 31150632)
- the compound inhibits the reaction [Carbon Tetrachloride results in decreased expression of IQCG mRNA] (PMID 31150632)
- the compound inhibits the reaction [Carbon Tetrachloride results in decreased expression of IQGAP2 mRNA] (PMID 31150632)
- the compound inhibits the reaction [Carbon Tetrachloride results in increased expression of IRAK3 mRNA] (PMID 31150632)
- the compound inhibits the reaction [Carbon Tetrachloride results in decreased expression of IRGM mRNA] (PMID 31150632)
- the compound inhibits the reaction [Carbon Tetrachloride results in decreased expression of IRGM2 mRNA] (PMID 31150632)
- the compound inhibits the reaction [Carbon Tetrachloride results in decreased expression of IRX1 mRNA] (PMID 31150632)
- the compound inhibits the reaction [Carbon Tetrachloride results in increased expression of ISG20L2 mRNA] (PMID 31150632)
- the compound inhibits the reaction [Carbon Tetrachloride results in decreased expression of ISLR mRNA] (PMID 31150632)
- the compound inhibits the reaction [Carbon Tetrachloride results in decreased expression of ISOC1 mRNA] (PMID 31150632)
- the compound inhibits the reaction [Carbon Tetrachloride results in decreased expression of ISOC2B mRNA] (PMID 31150632)
- the compound inhibits the reaction [Carbon Tetrachloride results in increased expression of ISYNA1 mRNA] (PMID 31150632)
- the compound inhibits the reaction [Carbon Tetrachloride results in increased expression of ITFG2 mRNA] (PMID 31150632)
- the compound inhibits the reaction [Carbon Tetrachloride results in increased expression of ITGA2 mRNA] (PMID 31150632)
- the compound inhibits the reaction [Carbon Tetrachloride results in decreased expression of ITPKA mRNA] (PMID 31150632)
- the compound inhibits the reaction [Carbon Tetrachloride results in increased expression of ITPKC mRNA] (PMID 31150632)
- the compound inhibits the reaction [Carbon Tetrachloride results in increased expression of ITPRIPL2 mRNA] (PMID 31150632)
- the compound inhibits the reaction [Carbon Tetrachloride results in decreased expression of IVD mRNA] (PMID 31150632)
- the compound inhibits the reaction [Carbon Tetrachloride results in decreased expression of IYD mRNA] (PMID 31150632)
- the compound inhibits the reaction [Carbon Tetrachloride results in decreased expression of IZUMO4 mRNA] (PMID 31150632)
- the compound inhibits the reaction [Carbon Tetrachloride results in decreased expression of JADE1 mRNA] (PMID 31150632)
- the compound inhibits the reaction [Carbon Tetrachloride results in increased expression of JAG2 mRNA] (PMID 31150632)
- the compound inhibits the reaction [Carbon Tetrachloride results in decreased expression of JCHAIN mRNA] (PMID 31150632)
- the compound inhibits the reaction [Carbon Tetrachloride results in increased expression of JMJD6 mRNA] (PMID 31150632)
- the compound inhibits the reaction [Carbon Tetrachloride results in decreased expression of KANK2 mRNA] (PMID 31150632)
- the compound inhibits the reaction [Carbon Tetrachloride results in decreased expression of KANSL1L mRNA] (PMID 31150632)
- the compound inhibits the reaction [Carbon Tetrachloride results in increased expression of KANSL2 mRNA] (PMID 31150632)
- the compound inhibits the reaction [Carbon Tetrachloride results in decreased expression of KCNA2 mRNA] (PMID 31150632)
- the compound inhibits the reaction [Carbon Tetrachloride results in decreased expression of KHNYN mRNA] (PMID 31150632)
- the compound inhibits the reaction [Carbon Tetrachloride results in decreased expression of KIAA0825 mRNA] (PMID 31150632)
- the compound inhibits the reaction [Carbon Tetrachloride results in decreased expression of KIAA1671 mRNA] (PMID 31150632)
- the compound inhibits the reaction [Carbon Tetrachloride results in decreased expression of KIF16B mRNA] (PMID 31150632)
- the compound inhibits the reaction [Carbon Tetrachloride results in decreased expression of KIFC2 mRNA] (PMID 31150632)
- the compound inhibits the reaction [Carbon Tetrachloride results in decreased expression of KLB mRNA] (PMID 31150632)
- the compound inhibits the reaction [Carbon Tetrachloride results in decreased expression of KLC4 mRNA] (PMID 31150632)
- the compound inhibits the reaction [Carbon Tetrachloride results in decreased expression of KLF12 mRNA] (PMID 31150632)
- the compound inhibits the reaction [Carbon Tetrachloride results in decreased expression of KLF15 mRNA] (PMID 31150632)
- the compound inhibits the reaction [Carbon Tetrachloride results in increased expression of KLF5 mRNA] (PMID 31150632)
- the compound inhibits the reaction [Carbon Tetrachloride results in increased expression of KLF5-PS1 mRNA] (PMID 31150632)
- the compound inhibits the reaction [Carbon Tetrachloride results in decreased expression of KLKB1 mRNA] (PMID 31150632)
- the compound inhibits the reaction [Carbon Tetrachloride results in decreased expression of KLRG1 mRNA] (PMID 31150632)
- the compound inhibits the reaction [Carbon Tetrachloride results in increased expression of KLRG2 mRNA] (PMID 31150632)
- the compound inhibits the reaction [Carbon Tetrachloride results in decreased expression of KLRK1 mRNA] (PMID 31150632)
- the compound inhibits the reaction [Carbon Tetrachloride results in decreased expression of KMO mRNA] (PMID 31150632)
- the compound inhibits the reaction [Carbon Tetrachloride results in increased expression of KNOP1 mRNA] (PMID 31150632)
- the compound inhibits the reaction [Carbon Tetrachloride results in increased expression of KPNA1 mRNA] (PMID 31150632)
- the compound inhibits the reaction [Carbon Tetrachloride results in increased expression of KRR1 mRNA] (PMID 31150632)
- the compound inhibits the reaction [Carbon Tetrachloride results in decreased expression of KRT10 mRNA] (PMID 31150632)
- the compound inhibits the reaction [Carbon Tetrachloride results in increased expression of KRT18 mRNA] (PMID 31150632)
- the compound inhibits the reaction [Carbon Tetrachloride results in increased expression of KRT19 mRNA] (PMID 31150632)
- the compound inhibits the reaction [Carbon Tetrachloride results in increased expression of KRT8 mRNA] (PMID 31150632)
- the compound inhibits the reaction [Carbon Tetrachloride results in increased expression of KTI12 mRNA] (PMID 31150632)
- the compound inhibits the reaction [Carbon Tetrachloride results in decreased expression of KYNU mRNA] (PMID 31150632)
- the compound inhibits the reaction [Carbon Tetrachloride results in decreased expression of L3HYPDH mRNA] (PMID 31150632)
- the compound inhibits the reaction [Carbon Tetrachloride results in decreased expression of LAG3 mRNA] (PMID 31150632)
- the compound inhibits the reaction [Carbon Tetrachloride results in decreased expression of LAGE3 mRNA] (PMID 31150632)
- the compound inhibits the reaction [Carbon Tetrachloride results in decreased expression of LAMA3 mRNA] (PMID 31150632)
- the compound inhibits the reaction [Carbon Tetrachloride results in increased expression of LAMB3 mRNA] (PMID 31150632)
- the compound inhibits the reaction [Carbon Tetrachloride results in decreased expression of LAMTOR2 mRNA] (PMID 31150632)
- the compound inhibits the reaction [Carbon Tetrachloride results in decreased expression of LAP3 mRNA] (PMID 31150632)
- the compound inhibits the reaction [Carbon Tetrachloride results in decreased expression of LARGE1 mRNA] (PMID 31150632)
- the compound inhibits the reaction [Carbon Tetrachloride results in increased expression of LARS1 mRNA] (PMID 31150632)
- the compound inhibits the reaction [Carbon Tetrachloride results in decreased expression of LARS2 mRNA] (PMID 31150632)
- the compound inhibits the reaction [Carbon Tetrachloride results in decreased expression of LCAT mRNA] (PMID 31150632)
- the compound inhibits the reaction [Carbon Tetrachloride results in decreased expression of LCN12 mRNA] (PMID 31150632)
- the compound inhibits the reaction [Carbon Tetrachloride results in increased expression of LCN2 mRNA] (PMID 31150632)
- the compound inhibits the reaction [Carbon Tetrachloride results in decreased expression of LDLRAD4 mRNA] (PMID 31150632)
- the compound inhibits the reaction [Carbon Tetrachloride results in decreased expression of LECT2 mRNA] (PMID 31150632)
- the compound inhibits the reaction [Carbon Tetrachloride results in decreased expression of LENG1 mRNA] (PMID 31150632)
- the compound inhibits the reaction [Carbon Tetrachloride results in decreased expression of LEPROT mRNA] (PMID 31150632)
- the compound inhibits the reaction [Carbon Tetrachloride results in increased expression of LGALS3 mRNA] (PMID 31150632)
- the compound inhibits the reaction [Carbon Tetrachloride results in decreased expression of LGR4 mRNA] (PMID 31150632)
- the compound inhibits the reaction [Carbon Tetrachloride results in decreased expression of LHPP mRNA] (PMID 31150632)
- the compound inhibits the reaction [Carbon Tetrachloride results in increased expression of LIMCH1 mRNA] (PMID 31150632)
- the compound inhibits the reaction [Carbon Tetrachloride results in increased expression of LIMD1 mRNA] (PMID 31150632)
- the compound inhibits the reaction [Carbon Tetrachloride results in increased expression of LIN37 mRNA] (PMID 31150632)
- the compound inhibits the reaction [Carbon Tetrachloride results in decreased expression of LIN7A mRNA] (PMID 31150632)
- the compound inhibits the reaction [Carbon Tetrachloride results in decreased expression of LIPC mRNA] (PMID 31150632)
- the compound inhibits the reaction [Carbon Tetrachloride results in increased expression of LITAF mRNA] (PMID 31150632)
- the compound inhibits the reaction [Carbon Tetrachloride results in decreased expression of LIX1L mRNA] (PMID 31150632)
- the compound inhibits the reaction [Carbon Tetrachloride results in increased expression of LMBR1 mRNA] (PMID 31150632)
- the compound inhibits the reaction [Carbon Tetrachloride results in increased expression of LMNA mRNA] (PMID 31150632)
- the compound inhibits the reaction [Carbon Tetrachloride results in decreased expression of LMO7 mRNA] (PMID 31150632)
- the compound inhibits the reaction [Carbon Tetrachloride results in increased expression of LMX1B mRNA] (PMID 31150632)
- the compound inhibits the reaction [Carbon Tetrachloride results in increased expression of LONRF1 mRNA] (PMID 31150632)
- the compound inhibits the reaction [Carbon Tetrachloride results in increased expression of LONRF3 mRNA] (PMID 31150632)
- the compound inhibits the reaction [Carbon Tetrachloride results in decreased expression of LPAR2 mRNA] (PMID 31150632)
- the compound inhibits the reaction [Carbon Tetrachloride results in decreased expression of LPAR6 mRNA] (PMID 31150632)
- the compound inhibits the reaction [Carbon Tetrachloride results in decreased expression of LPGAT1 mRNA] (PMID 31150632)
- the compound inhibits the reaction [Carbon Tetrachloride results in decreased expression of LPP mRNA] (PMID 31150632)
- the compound inhibits the reaction [Carbon Tetrachloride results in decreased expression of LRAT mRNA] (PMID 31150632)
- the compound inhibits the reaction [Carbon Tetrachloride results in decreased expression of LRIG3 mRNA] (PMID 31150632)
- the compound inhibits the reaction [Carbon Tetrachloride results in decreased expression of LRP1 mRNA] (PMID 31150632)
- the compound inhibits the reaction [Carbon Tetrachloride results in increased expression of LRP12 mRNA] (PMID 31150632)
- the compound inhibits the reaction [Carbon Tetrachloride results in decreased expression of LRP4 mRNA] (PMID 31150632)
- the compound inhibits the reaction [Carbon Tetrachloride results in increased expression of LRP8 mRNA] (PMID 31150632)
- the compound inhibits the reaction [Carbon Tetrachloride results in increased expression of LRRC10B mRNA] (PMID 31150632)
- the compound inhibits the reaction [Carbon Tetrachloride results in decreased expression of LRRC28 mRNA] (PMID 31150632)
- the compound inhibits the reaction [Carbon Tetrachloride results in decreased expression of LRRC29 mRNA] (PMID 31150632)
- the compound inhibits the reaction [Carbon Tetrachloride results in increased expression of LRRC41 mRNA] (PMID 31150632)
- the compound inhibits the reaction [Carbon Tetrachloride results in decreased expression of LRRC56 mRNA] (PMID 31150632)
- the compound inhibits the reaction [Carbon Tetrachloride results in increased expression of LRRC59 mRNA] (PMID 31150632)
- the compound inhibits the reaction [Carbon Tetrachloride results in decreased expression of LRRC8B mRNA] (PMID 31150632)
- the compound inhibits the reaction [Carbon Tetrachloride results in increased expression of LRRFIP1 mRNA] (PMID 31150632)
- the compound inhibits the reaction [Carbon Tetrachloride results in increased expression of LRRFIP2 mRNA] (PMID 31150632)
- the compound inhibits the reaction [Carbon Tetrachloride results in increased expression of LSG1 mRNA] (PMID 31150632)
- the compound inhibits the reaction [Carbon Tetrachloride results in increased expression of LSM11 mRNA] (PMID 31150632)
- the compound inhibits the reaction [Carbon Tetrachloride results in increased expression of LYAR mRNA] (PMID 31150632)
- the compound inhibits the reaction [Carbon Tetrachloride results in decreased expression of LYPLA1 mRNA] (PMID 31150632)
- the compound inhibits the reaction [Carbon Tetrachloride results in decreased expression of LYPLAL1 mRNA] (PMID 31150632)
- the compound inhibits the reaction [Carbon Tetrachloride results in increased expression of LYRM1 mRNA] (PMID 31150632)
- the compound inhibits the reaction [Carbon Tetrachloride results in increased expression of LYSMD2 mRNA] (PMID 31150632)
- the compound inhibits the reaction [Carbon Tetrachloride results in decreased expression of LZTS3 mRNA] (PMID 31150632)
- the compound inhibits the reaction [Carbon Tetrachloride results in decreased expression of MAD1L1 mRNA] (PMID 31150632)
- the compound inhibits the reaction [Carbon Tetrachloride results in decreased expression of MAFB mRNA] (PMID 31150632)
- the compound inhibits the reaction [Carbon Tetrachloride results in increased expression of MAFF mRNA] (PMID 31150632)
- the compound inhibits the reaction [Carbon Tetrachloride results in decreased expression of MAGED2 mRNA] (PMID 31150632)
- the compound inhibits the reaction [Carbon Tetrachloride results in decreased expression of MAGIX mRNA] (PMID 31150632)
- the compound inhibits the reaction [Carbon Tetrachloride results in increased expression of MAGOH mRNA] (PMID 31150632)
- the compound inhibits the reaction [Carbon Tetrachloride results in increased expression of MAK16 mRNA] (PMID 31150632)
- the compound inhibits the reaction [Carbon Tetrachloride results in increased expression of MANBA mRNA] (PMID 31150632)
- the compound inhibits the reaction [Carbon Tetrachloride results in increased expression of MANF mRNA] (PMID 31150632)
- the compound inhibits the reaction [Carbon Tetrachloride results in decreased expression of MAOB mRNA] (PMID 31150632)
- the compound inhibits the reaction [Carbon Tetrachloride results in increased expression of MAP1B mRNA] (PMID 31150632)
- the compound inhibits the reaction [Carbon Tetrachloride results in increased expression of MAP1S mRNA] (PMID 31150632)
- the compound inhibits the reaction [Carbon Tetrachloride results in increased expression of MAP2K1 mRNA] (PMID 31150632)
- the compound inhibits the reaction [Carbon Tetrachloride results in decreased expression of MAP3K13 mRNA] (PMID 31150632)
- the compound inhibits the reaction [Carbon Tetrachloride results in increased expression of MAP3K6 mRNA] (PMID 31150632)
- the compound inhibits the reaction [Carbon Tetrachloride results in increased expression of MAP4K4 mRNA] (PMID 31150632)
- the compound inhibits the reaction [Carbon Tetrachloride results in increased expression of MAP6 mRNA] (PMID 31150632)
- the compound inhibits the reaction [Carbon Tetrachloride results in increased expression of MAP9 mRNA] (PMID 31150632)
- the compound inhibits the reaction [Carbon Tetrachloride results in decreased expression of MARCHF2 mRNA] (PMID 31150632)
- the compound inhibits the reaction [Carbon Tetrachloride results in increased expression of MARCHF3 mRNA] (PMID 31150632)
- the compound inhibits the reaction [Carbon Tetrachloride results in increased expression of MARCHF7 mRNA] (PMID 31150632)
- the compound inhibits the reaction [Carbon Tetrachloride results in increased expression of MARS1 mRNA] (PMID 31150632)
- the compound inhibits the reaction [Carbon Tetrachloride results in increased expression of MARVELD3 mRNA] (PMID 31150632)
- the compound inhibits the reaction [Carbon Tetrachloride results in decreased expression of MASP2 mRNA] (PMID 31150632)
- the compound inhibits the reaction [Carbon Tetrachloride results in increased expression of MAST2 mRNA] (PMID 31150632)
- the compound inhibits the reaction [Carbon Tetrachloride results in decreased expression of MAST3 mRNA] (PMID 31150632)
- the compound inhibits the reaction [Carbon Tetrachloride results in decreased expression of MAT1A mRNA] (PMID 31150632)
- the compound inhibits the reaction [Carbon Tetrachloride results in increased expression of MAT2A mRNA] (PMID 31150632)
- the compound inhibits the reaction [Carbon Tetrachloride results in increased expression of MAT2AL1 mRNA] (PMID 31150632)
- the compound inhibits the reaction [Carbon Tetrachloride results in decreased expression of MBD5 mRNA] (PMID 31150632)
- the compound inhibits the reaction [Carbon Tetrachloride results in decreased expression of MBL1 mRNA] (PMID 31150632)
- the compound inhibits the reaction [Carbon Tetrachloride results in decreased expression of MBL2 mRNA] (PMID 31150632)
- the compound inhibits the reaction [Carbon Tetrachloride results in decreased expression of MBNL3 mRNA] (PMID 31150632)
- the compound inhibits the reaction [Carbon Tetrachloride results in decreased expression of MCC mRNA] (PMID 31150632)
- the compound inhibits the reaction [Carbon Tetrachloride results in decreased expression of MCCC1 mRNA] (PMID 31150632)
- the compound inhibits the reaction [Carbon Tetrachloride results in decreased expression of MCCC2 mRNA] (PMID 31150632)
- the compound inhibits the reaction [Carbon Tetrachloride results in decreased expression of MCEE mRNA] (PMID 31150632)
- the compound inhibits the reaction [Carbon Tetrachloride results in decreased expression of MCF2L mRNA] (PMID 31150632)
- the compound inhibits the reaction [Carbon Tetrachloride results in increased expression of MCM7 mRNA] (PMID 31150632)
- the compound inhibits the reaction [Carbon Tetrachloride results in increased expression of MCMBP mRNA] (PMID 31150632)
- the compound inhibits the reaction [Carbon Tetrachloride results in decreased expression of MCOLN1 mRNA] (PMID 31150632)
- the compound inhibits the reaction [Carbon Tetrachloride results in decreased expression of MCPT2 mRNA] (PMID 31150632)
- the compound inhibits the reaction [Carbon Tetrachloride results in increased expression of MDM2 mRNA] (PMID 31150632)
- the compound inhibits the reaction [Carbon Tetrachloride results in increased expression of MDN1 mRNA] (PMID 31150632)
- the compound inhibits the reaction [Carbon Tetrachloride results in decreased expression of MDP1 mRNA] (PMID 31150632)
- the compound inhibits the reaction [Carbon Tetrachloride results in increased expression of MED15 mRNA] (PMID 31150632)
- the compound inhibits the reaction [Carbon Tetrachloride results in increased expression of MED19 mRNA] (PMID 31150632)
- the compound inhibits the reaction [Carbon Tetrachloride results in increased expression of METTL16 mRNA] (PMID 31150632)
- the compound inhibits the reaction [Carbon Tetrachloride results in decreased expression of METTL23 mRNA] (PMID 31150632)
- the compound inhibits the reaction [Carbon Tetrachloride results in increased expression of METTL2B mRNA] (PMID 31150632)
- the compound inhibits the reaction [Carbon Tetrachloride results in increased expression of METTL3 mRNA] (PMID 31150632)
- the compound inhibits the reaction [Carbon Tetrachloride results in decreased expression of MFSD3 mRNA] (PMID 31150632)
- the compound inhibits the reaction [Carbon Tetrachloride results in decreased expression of MFSD4B2 mRNA] (PMID 31150632)
- the compound inhibits the reaction [Carbon Tetrachloride results in decreased expression of MGAT1 mRNA] (PMID 31150632)
- the compound inhibits the reaction [Carbon Tetrachloride results in decreased expression of MGLL mRNA] (PMID 31150632)
- the compound inhibits the reaction [Carbon Tetrachloride results in decreased expression of MGST1 mRNA] (PMID 31150632)
- the compound inhibits the reaction [Carbon Tetrachloride results in decreased expression of MGST2 mRNA] (PMID 31150632)
- the compound inhibits the reaction [Carbon Tetrachloride results in decreased expression of MGST3 mRNA] (PMID 31150632)
- the compound inhibits the reaction [Carbon Tetrachloride results in increased expression of MICALL1 mRNA] (PMID 31150632)
- the compound inhibits the reaction [Carbon Tetrachloride results in increased expression of MID2 mRNA] (PMID 31150632)
- the compound inhibits the reaction [Carbon Tetrachloride results in increased expression of MIER2 mRNA] (PMID 31150632)
- the compound inhibits the reaction [Carbon Tetrachloride results in decreased expression of MIPEP mRNA] (PMID 31150632)
- the compound inhibits the reaction [TGFB1 protein results in decreased expression of MIR30E mRNA] (PMID 31697999)
- the compound inhibits the reaction [Carbon Tetrachloride results in increased expression of MIS12 mRNA] (PMID 31150632)
- the compound inhibits the reaction [Carbon Tetrachloride results in increased expression of MITF mRNA] (PMID 31150632)
- the compound inhibits the reaction [Carbon Tetrachloride results in decreased expression of MKNK2 mRNA] (PMID 31150632)
- the compound inhibits the reaction [Carbon Tetrachloride results in decreased expression of MLXIPL mRNA] (PMID 31150632)
- the compound inhibits the reaction [Carbon Tetrachloride results in decreased expression of MMD2 mRNA] (PMID 31150632)
- the compound inhibits the reaction [Carbon Tetrachloride results in increased expression of MMGT2 mRNA] (PMID 31150632)
- the compound inhibits the reaction [Carbon Tetrachloride results in increased expression of MMP10 mRNA] (PMID 31150632)
- the compound inhibits the reaction [Carbon Tetrachloride results in increased expression of MMP13 mRNA] (PMID 31150632)
- the compound inhibits the reaction [Carbon Tetrachloride results in increased expression of MMP24 mRNA] (PMID 31150632)
- the compound inhibits the reaction [Carbon Tetrachloride results in increased expression of MMP3 mRNA] (PMID 31150632)
- the compound inhibits the reaction [Carbon Tetrachloride results in decreased expression of MMUT mRNA] (PMID 31150632)

Compound: schizandrin B (MeSH C015499)
